Voltage-gated sodium channel (INa)

Organism: Homo sapiens

Transport
Sodium: Extracellular Space => Cytosol; transporter in Cardiomyocyte, Cell Membrane
Sodium: Extracellular Space => Cytoplasm (Active); transporter in Cell Membrane

Subunits
Sodium channel protein type 5 subunit alpha (SCN5A, UniProt Q14524). This protein mediates the voltage-dependent sodium ion permeability of excitable membranes. Assuming opened or closed conformations in response to the voltage difference across the membrane, the protein forms a sodium-selective channel through which Na(+) ions may pass in accordance with their electrochemical gradient. It is a tetrodotoxin-resistant Na(+) channel isoform. This channel is responsible for the initial upstroke of the action potential in the electrocardiogram
Beta-2-syntrophin (SNTB2, UniProt Q13425). Adapter protein that binds to and probably organizes the subcellular localization of a variety of membrane proteins. May link various receptors to the actin cytoskeleton and the dystrophin glycoprotein complex. May play a role in the regulation of secretory granules via its interaction with PTPRN
Beta-1-syntrophin (SNTB1, UniProt Q13884). Adapter protein that binds to and probably organizes the subcellular localization of a variety of membrane proteins. May link various receptors to the actin cytoskeleton and the dystrophin glycoprotein complex
Alpha-1-syntrophin (SNTA1, UniProt Q13424). Adapter protein that binds to and probably organizes the subcellular localization of a variety of membrane proteins. May link various receptors to the actin cytoskeleton and the extracellular matrix via the dystrophin glycoprotein complex. Plays an important role in synapse formation and in the organization of UTRN and acetylcholine receptors at the neuromuscular synapse. Binds to phosphatidylinositol 4,5- biphosphate